Organism: Mus musculus

Receptors in cell-cell communication lists:
Bmpr2 (Bone morphogenetic protein receptor type-2): listed by Baccin 2020, Cain 2020, CellTalkDB, ConnectomeDB2025, Ding 2016, NicheNet v1, OmniPath ligrecextra, Skelly 2018, Yuzwa 2016; inferred from the human pair; stimulation; Cytokine; secreted ligand; curators' verdict: not expressed; PMID 23433114, 10504300, 11401330, 16446785, 23331499, 21071413
Acvr1 (Activin receptor type-1): listed by Baccin 2020, Cain 2020, CellTalkDB, ConnectomeDB2025, Ding 2016, NicheNet v1, OmniPath ligrecextra, Skelly 2018; inferred from the human pair; stimulation; Cytokine; secreted ligand; curators' verdict: not expressed; PMID 10504300, 27713089, 12297674
Bmpr1a (Bone morphogenetic protein receptor type-1A): listed by Baccin 2020, Cain 2020, CellTalkDB, ConnectomeDB2025, NicheNet v1, OmniPath ligrecextra, Skelly 2018, Yuzwa 2016; inferred from the human pair; stimulation; Cytokine; secreted ligand; curators' verdict: not expressed; PMID 23433114, 10504300, 11401330, 12297674, 18070108
Acvr2a (Activin receptor type-2A): listed by Baccin 2020, Cain 2020, ConnectomeDB2025, NicheNet v1, OmniPath ligrecextra, Skelly 2018, Yuzwa 2016; inferred from the human pair; stimulation; Cytokine; secreted ligand; curators' verdict: not expressed; PMID 10504300
Acvr2b (Activin receptor type-2B): listed by Cain 2020, CellTalkDB, ConnectomeDB2025, NicheNet v1, OmniPath ligrecextra, Skelly 2018, Yuzwa 2016; inferred from the human pair; stimulation; PMID 23433114, 10504300, 16446785, 23331499, 21071413
Bmpr1b (Bone morphogenetic protein receptor type-1B): listed by Baccin 2020, Cain 2020, CellTalkDB, ConnectomeDB2025, NicheNet v1, OmniPath ligrecextra, Skelly 2018; inferred from the human pair; stimulation; Cytokine; secreted ligand; curators' verdict: not expressed; PMID 23433114, 10504300, 11401330
Acvr1+Acvr2a: listed by CellChatDB v2, LIANA mouse consensus; BMP signalling; secreted signaling; KEGG: mmu04350; PMID 26893264
Acvr1+Acvr2b: listed by CellChatDB v2, LIANA mouse consensus; BMP signalling; secreted signaling; KEGG: mmu04350; PMID 26893264
Acvr1+Bmpr2: listed by CellChatDB v2, LIANA mouse consensus; BMP signalling; secreted signaling; KEGG: mmu04350; PMID 26893264
Acvrl1 (Activin receptor type-1-like): listed by ConnectomeDB2025, OmniPath ligrecextra; inferred from the human pair; stimulation; PMID 10504300
Bmpr1a+Bmpr2: listed by CellChatDB v2, LIANA mouse consensus; BMP signalling; secreted signaling; KEGG: mmu04350; PMID 26893264
Bmpr1b+Bmpr2: listed by CellChatDB v2, LIANA mouse consensus; BMP signalling; secreted signaling; KEGG: mmu04350; PMID 26893264
Hjv (Hemojuvelin): listed by CellTalkDB, ConnectomeDB2025; inferred from the human pair; PMID 29021231, 23029472
Acvr2a+Bmpr1a: listed by LIANA mouse consensus
Acvr2a+Bmpr1b: listed by LIANA mouse consensus
Acvr2b+Bmpr1a: listed by LIANA mouse consensus
Acvr2b+Bmpr1b: listed by LIANA mouse consensus
Amhr2 (Anti-Muellerian hormone type-2 receptor): listed by LIANA mouse consensus
Bmpr1a+Acvr2a: listed by CellChatDB v2; BMP signalling; secreted signaling; KEGG: mmu04350; PMID 26893264
Bmpr1a+Acvr2b: listed by CellChatDB v2; BMP signalling; secreted signaling; KEGG: mmu04350; PMID 26893264
Bmpr1b+Acvr2a: listed by CellChatDB v2; BMP signalling; secreted signaling; KEGG: mmu04350; PMID 26893264
Bmpr1b+Acvr2b: listed by CellChatDB v2; BMP signalling; secreted signaling; KEGG: mmu04350; PMID 26893264
Hfe2: listed by NicheNet v1; predicted
Rgma (Repulsive guidance molecule A): listed by ConnectomeDB2025; inferred from the human pair; PMID 23029472
Rgmb (Repulsive guidance molecule B): listed by ConnectomeDB2025; inferred from the human pair; PMID 23029472

Ligand: Bmp6
Protein name: Bone morphogenetic protein 6